Candidate Drosophila melanogaster genes, from OCR of the figure and alias matching: InR, Akt, chico, S6k, tor, mTor, AkhR, Akh

Caption: Schematic representation of signaling pathways that regulate Drosophila metabolism. Functional interactions described in the text are depicted for a fat body cell under both fed and starved conditions. Solid lines and arrows represent signaling interactions, while dotted lines and arrows represent regulatory effects that occur in the absence of that signaling pathway. In the fed condition (top), DILPs and nutrients signal through the insulin and TOR pathways, respectively, resulting in retention of FOXO in the cytoplasm and increased translation, driving growth. Sugars and fatty acids are stored as glycogen and TAG, while energy-producing metabolic pathways are down-regulated. In starved animals (bottom), insulin and TOR signaling is attenuated, directing FOXO nuclear translocation and reducing protein synthesis, restricting growth. Glycogen and TAG are mobilized by AKH and lipases such as Brummer, while energy producing metabolic pathways are up-regulated. See text for more details.
Paper: Diabetic larvae and obese flies – emerging studies of metabolism in Drosophila. Keith D. Baker, et al. Cell Metab. ;6(4):257-266. PMC2231808, Figure 1
Pathway figure: Signaling pathways that regulate Drosophila metabolism
